Organism: Homo sapiens
Source: Almen2009, functional category of intercellular communication
Parent category: ligand

Members (3):
- NLGN2, NLGN3, NLGN4X

Category: neuroligin